Automatic matches of the figure's words to Homo sapiens gene names (unchecked): PCSK9, LDLR, LPL
Automatic matches of the figure's words to Mus musculus gene names (unchecked): Pcsk9, Ldlr, Lpl

Caption: Schematic model detailing how thermogenic adipose tissue activation attenuates dyslipidaemia and protects from atherosclerosis development. Activated thermogenic adipose tissue (i.e. BAT and browned WAT) burns FAs liberated from intracellular lipid droplets for heat production. To replenish intracellular triglyceride stores, thermogenic adipose tissue takes up FAs from circulating TRLs after liberation by LPL-mediated lipolysis (pathway 1), leaving TRL core remnants and TRL surface remnants, mainly phospholipids, in the circulation. The core remnants are then efficiently taken up by the liver after binding of ApoE on the particle surface to mainly the LDLR on hepatocytes (pathway 2), protein levels of which are regulated by proprotein convertase subtilisin/kexin type 9 (PCSK9), resulting in a reduction in cholesterol-enriched lipoproteins and therefore attenuating trapping of lipoproteins in artery walls and atherosclerosis progression. The surface remnants are sequestered into HDL to improve HDL’s cholesterol efflux-inducing capacity from e.g. macrophages in atherosclerotic plaques, with subsequent esterification of the acquired cholesterol by LCAT and selective delivery of the cholesteryl esters via SRB1 to hepatocytes (pathway 3), which can contribute to the atheroprotective effect of thermogenic adipose tissue activation. The uptake of cholesterol-enriched TRL remnants and cholesteryl esters from HDL combined leads to the accumulation of cholesterol in the liver, which drives cholesterol conversion into bile acids (pathway 4) with increased bile acid excretion via faeces (pathway 6), an effect that is attenuated upon prolonged stimulation of thermogenesis in adipose tissue due to enhanced bile acid re-uptake via enterohepatic circulation (pathway 5). See text for more details.
Paper: Role of thermogenic adipose tissue in lipid metabolism and atherosclerotic cardiovascular disease: lessons from studies in mice and humans. Zhixiong Ying, et al. Cardiovasc Res. 2023 Apr;119(4):905-918. PMC10153643, F2
Pathway figure: Thermogenic adipose tissue in lipid metabolism and atherosclerotic cardiovascular disease: lessons from studies in mice and humans
